Organism: Dictyostelium discoideum (Social amoeba)

Member: Gephyrin, gene gphn, UniProt Q54KM0, EC 2.7.7.75, 2.10.1.1
  molybdopterin + ATP + H(+) => adenylyl-molybdopterin + diphosphate [RHEA:31331]
  adenylyl-molybdopterin + molybdate => Mo-molybdopterin + AMP + H(+) [RHEA:35047]
  Cofactors: Mg(2+)
  Location: Cell membrane; Lipid-anchor; Cytoplasmic side. Cytoplasm, cytosol. Cytoplasm, cytoskeleton
  Evidence for the pathway: by similarity
Member: Molybdenum cofactor sulfurase, gene mocos, UniProt Q559G8, EC 2.8.1.9
  Mo-molybdopterin + L-cysteine + AH2 = thio-Mo-molybdopterin + L-alanine + A + H2O [RHEA:42636]
  Cofactors: pyridoxal 5'-phosphate
  Evidence for the pathway: by similarity
Member: Molybdenum cofactor biosynthesis protein 1, gene mocs1, UniProt Q54NM6, EC 4.1.99.22, 4.6.1.17
  GTP + AH2 + S-adenosyl-L-methionine = (8S)-3',8-cyclo-7,8-dihydroguanosine 5'-triphosphate + 5'-deoxyadenosine + L-methionine + A + H(+) [RHEA:49576]
  (8S)-3',8-cyclo-7,8-dihydroguanosine 5'-triphosphate = cyclic pyranopterin phosphate + diphosphate [RHEA:49580]
  Cofactors: [4Fe-4S] cluster
  Location: [Isoform mocs1a]: Mitochondrion matrix. [Isoform mocs1b]: Mitochondrion matrix
Member: Molybdopterin synthase catalytic subunit, gene mocs2l, UniProt Q86HF4, EC 2.8.1.12
  2 [molybdopterin-synthase sulfur-carrier protein]-C-terminal-Gly-aminoethanethioate + cyclic pyranopterin phosphate + H2O = molybdopterin + 2 [molybdopterin-synthase sulfur-carrier protein]-C-terminal Gly-Gly + 2 H(+) [RHEA:26333]
  Location: Cytoplasm
  Function: Catalytic subunit of the molybdopterin synthase complex, a complex that catalyzes the conversion of precursor Z into molybdopterin. Acts by mediating the incorporation of 2 sulfur atoms from thiocarboxylated mocs2s into precursor Z to generate a dithiolene group (By similarity).
  Evidence for the pathway: by sequence model
Member: Molybdopterin synthase sulfur carrier subunit, gene mocs2s, UniProt Q54NM8
  Location: Cytoplasm
  Function: Acts as a sulfur carrier required for molybdopterin biosynthesis. Component of the molybdopterin synthase complex that catalyzes the conversion of precursor Z into molybdopterin by mediating the incorporation of 2 sulfur atoms into precursor Z to generate a dithiolene group. In the complex, serves as sulfur donor by being thiocarboxylated (-COSH) at its C-terminus by mocs3. After interaction with mocs2l, the sulfur is then transferred to precursor Z to form molybdopterin (By similarity).
  Evidence for the pathway: by sequence model
Member: Adenylyltransferase and sulfurtransferase MOCS3, gene mocs3, UniProt Q55FS0, EC 2.7.7.80, 2.8.1.11
  [molybdopterin-synthase sulfur-carrier protein]-C-terminal Gly-Gly + ATP + H(+) = [molybdopterin-synthase sulfur-carrier protein]-C-terminal Gly-Gly-AMP + diphosphate [RHEA:43616]
  [molybdopterin-synthase sulfur-carrier protein]-C-terminal Gly-Gly-AMP + S-sulfanyl-L-cysteinyl-[cysteine desulfurase] + AH2 = [molybdopterin-synthase sulfur-carrier protein]-C-terminal-Gly-aminoethanethioate + L-cysteinyl-[cysteine desulfurase] + A + AMP + 2 H(+) [RHEA:48612]
  Cofactors: Zn(2+)
  Location: Cytoplasm, cytosol
  Evidence for the pathway: by sequence model

Pathway: molybdopterin biosynthesis (cofactor biosynthesis) in Dictyostelium discoideum (Social amoeba).
